Pathway: AMP biosynthesis via de novo pathway
Organism: Bartonella henselae (strain ATCC 49882 / DSM 28221 / CCUG 30454 / Houston 1) (Rochalimaea henselae)

Class: Purine metabolism

Sub-pathway: AMP from IMP
Step 1 of 2: Adenylosuccinate synthetase, gene purA (BH03790), UniProt Q6G4G5, EC 6.3.4.4
  IMP + L-aspartate + GTP = N(6)-(1,2-dicarboxyethyl)-AMP + GDP + phosphate + 2 H(+) [RHEA:15753]
  Cofactors: Mg(2+)
  Location: Cytoplasm
  Function: Plays an important role in the de novo pathway of purine nucleotide biosynthesis. Catalyzes the first committed step in the biosynthesis of AMP from IMP.
  Evidence for the pathway: by sequence model
